Organism: Thermosipho melanesiensis (strain DSM 12029 / CIP 104789 / BI429)

Sub-pathway: S-adenosylmethioninamine from S-adenosyl-L-methionine
Step 1 of 1: S-adenosylmethionine decarboxylase proenzyme, gene speH (Tmel_0571), UniProt A6LKI7, EC 4.1.1.50
  S-adenosyl-L-methionine + H(+) = S-adenosyl 3-(methylsulfanyl)propylamine + CO2 [RHEA:15981]
  Cofactors: pyruvate
  Function: Catalyzes the decarboxylation of S-adenosylmethionine to S-adenosylmethioninamine (dcAdoMet), the propylamine donor required for the synthesis of the polyamines spermine and spermidine from the diamine putrescine.
  Evidence for the pathway: by sequence model

Pathway: S-adenosylmethioninamine biosynthesis (amine and polyamine biosynthesis) in Thermosipho melanesiensis (strain DSM 12029 / CIP 104789 / BI429).
